ZNF563: pathway-derived functional interactions
Reactome functional interaction network. Organism: Homo sapiens.

ZNF563 is acted on by [expression control] TCF7L2.